glycochenodeoxycholate(in) + ATP + H2O = glycochenodeoxycholate(out) + ADP + phosphate + H(+)
Rhea reaction RHEA:50060

Left side:
- glycochenodeoxycholate (inside): CHEBI:36252; formula C26H42NO5, charge -1; SMILES C[C@H](CCC(=O)NCC(=O)[O-])[C@H]1CC[C@H]2[C@@H]3[C@H](O)C[C@@H]4C[C@H](O)CC[C@]4(C)[C@H]3CC[C@]12C
- ATP [ATP(4−)]: CHEBI:30616; formula C10H12N5O13P3, charge -4; SMILES Nc1ncnc2c1ncn2[C@@H]1O[C@H](COP(=O)([O-])OP(=O)([O-])OP(=O)([O-])[O-])[C@@H](O)[C@H]1O
- H2O [water]: CHEBI:15377; formula H2O, charge 0; SMILES O
Right side:
- glycochenodeoxycholate (outside): CHEBI:36252; formula C26H42NO5, charge -1; SMILES C[C@H](CCC(=O)NCC(=O)[O-])[C@H]1CC[C@H]2[C@@H]3[C@H](O)C[C@@H]4C[C@H](O)CC[C@]4(C)[C@H]3CC[C@]12C
- ADP [ADP(3−)]: CHEBI:456216; formula C10H12N5O10P2, charge -3; SMILES Nc1ncnc2c1ncn2[C@@H]1O[C@H](COP(=O)([O-])OP(=O)([O-])[O-])[C@@H](O)[C@H]1O
- phosphate [hydrogenphosphate]: CHEBI:43474; formula HO4P, charge -2; SMILES O=P([O-])([O-])O
- H(+) [hydron]: CHEBI:15378; formula H, charge 1; SMILES [H+]
Reaction SMILES (left to right): [H][C@@]12C[C@H](O)CC[C@]1(C)[C@@]1([H])CC[C@@]3(C)[C@@]([H])(CC[C@]3([H])[C@H](C)CCC(=O)NCC(=O)[O-])[C@]1([H])[C@H](O)C2.NC1=NC=NC2=C1N=CN2[C@@H]1O[C@H](COP(=O)([O-])OP(=O)([O-])OP(=O)([O-])[O-])[C@@H](O)[C@H]1O.[H]O[H]>>[H][C@@]12C[C@H](O)CC[C@]1(C)[C@@]1([H])CC[C@@]3(C)[C@@]([H])(CC[C@]3([H])[C@H](C)CCC(=O)NCC(=O)[O-])[C@]1([H])[C@H](O)C2.NC1=NC=NC2=C1N=CN2[C@@H]1O[C@H](COP(=O)([O-])OP(=O)([O-])[O-])[C@@H](O)[C@H]1O.O=P([O-])([O-])O.[H+]
Status: approved, transport across a membrane, chemically balanced.
Cross-references: Reactome R-HSA-193362.3; Reactome R-HSA-194153.3

Enzymes curated in Swiss-Prot (5 proteins, 5 organisms):
- Homo sapiens (Human): ABCB11, Bile salt export pump (O95342; physiological direction left-to-right; experimental; PMID:16332456)
- Rattus norvegicus (Rat): Abcb11, Bile salt export pump (O70127; physiological direction left-to-right; experimental; PMID:16332456)
- Canis lupus familiaris (Dog) (Canis familiaris): Abcb11e, Bile salt export pump (B8K1W2; physiological direction left-to-right; by similarity)
- Mus musculus (Mouse): Abcb11, Bile salt export pump (Q9QY30; physiological direction left-to-right; by similarity)
- Oryctolagus cuniculus (Rabbit): ABCB11, Bile salt export pump (Q9N0V3; physiological direction left-to-right; by similarity)

Literature: PMID:16332456
